IscR regulon
Rhodospirillum rubrum ATCC 11170, RegPrecise 3

Biological process: Iron-sulfur cluster biogenesis
Effector: Iron-sulfur cluster redox state
Regulator family: Rrf2
Regulator locus tag: Rru_A2028
Regulog: IscR - Rhodospirillales
Regulator type: Transcription factor
Regulation mode: activator (repressor)
Size: 4 genes in 1 operons
Method: comparative genomics reconstruction; positions are relative to the first gene's start codon

Regulated operons:
- cysE-iscR-iscS2-fdx. Site: ATTCTTGACCGATTTTCTCGGACAC at -116 (score 7). Genes: cysE (Rru_A2029): Serine acetyltransferase (EC 2.3.1.30); iscR (Rru_A2028): Iron-sulfur cluster regulator IscR; iscS2 (Rru_A2027): Cysteine desulfurase (EC 2.8.1.7), IscS subfamily; fdx (Rru_A2026): ferredoxin, 2Fe-2S type, ISC system.
